A compound

## Properties
  Formula: C26H26N2O3
  Exact mass: 414.1943
  Mol weight: 414.4962

## Pathways
  Opioid receptor agonists/antagonists (map07224)

The compound described above: Naltrindole
KEGG compound C18128
Also called: NTI

## Cross-references
  CAS: 111555-53-4
  PubChem: 96024345
  ChEBI: 81528
  PDB-CCD: EJ4[PDBj]
  NIKKAJI: J304.821G
